iLB1027_lipid: Transport, mitochondria
Organism: Phaeodactylum tricornutum CCAP 1055/1
100 reactions and 23 genes.

- Isocitrate [mitochondria] + Oxaloacetate [cytosol] <-> Isocitrate [cytosol] + Oxaloacetate [mitochondria]. Dicarboxylate/tricarboxylate carrier (oaa:icit), mitochondrial, encoded by PHATRDRAFT_23908. MetaNetX MNXR102099.
- 2-Oxoglutarate [cytosol] + Isocitrate [mitochondria] <-> 2-Oxoglutarate [mitochondria] + Isocitrate [cytosol]. Dicarboxylate/tricarboxylate carrier (akg:icit), mitochondrial, encoded by PHATRDRAFT_23908. MetaNetX MNXR95658.
- 2-Oxoglutarate [mitochondria] + Oxaloacetate [cytosol] <-> 2-Oxoglutarate [cytosol] + Oxaloacetate [mitochondria]. Dicarboxylate/tricarboxylate carrier (oaa:akg), mitochondrial, encoded by PHATRDRAFT_23908. MetaNetX MNXR102095.
- 2-Oxoglutarate [mitochondria] + L-Malate [cytosol] <-> 2-Oxoglutarate [cytosol] + L-Malate [mitochondria]. Dicarboxylate/tricarboxylate carrier (mal:akg), mitochondrial, encoded by PHATRDRAFT_23908. MetaNetX MNXR95659.
- 2-Oxoglutarate [cytosol] + Citrate [mitochondria] <-> 2-Oxoglutarate [mitochondria] + Citrate [cytosol]. Dicarboxylate/tricarboxylate carrier (akg:cit), mitochondrial, encoded by PHATRDRAFT_23908. MetaNetX MNXR95654.
- Citrate [cytosol] + L-Malate [mitochondria] <-> Citrate [mitochondria] + L-Malate [cytosol]. Citrate transport  mitochondrial, encoded by PHATRDRAFT_23908. MetaNetX MNXR96753.
- Citrate [mitochondria] + Oxaloacetate [cytosol] <-> Citrate [cytosol] + Oxaloacetate [mitochondria]. Dicarboxylate/tricarboxylate carrier (oaa:cit), mitochondrial, encoded by PHATRDRAFT_23908. MetaNetX MNXR102096.
- Citrate [cytosol] + Isocitrate [mitochondria] <-> Citrate [mitochondria] + Isocitrate [cytosol]. Citrate transport  mitochondrial, encoded by PHATRDRAFT_23908. MetaNetX MNXR96755.
- Isocitrate [mitochondria] + L-Malate [cytosol] <-> Isocitrate [cytosol] + L-Malate [mitochondria]. Dicarboxylate/tricarboxylate carrier (mal:icit), mitochondrial, encoded by PHATRDRAFT_23908. MetaNetX MNXR101344.
- L-Malate [mitochondria] + Oxaloacetate [cytosol] <-> L-Malate [cytosol] + Oxaloacetate [mitochondria]. Dicarboxylate/tricarboxylate carrier (mal:oaa), mitochondrial, encoded by PHATRDRAFT_23908. MetaNetX MNXR101346.
- (S)-3-Methyl-2-oxopentanoate [cytosol] <-> (S)-3-Methyl-2-oxopentanoate [mitochondria]. 3 Methyl 2 oxopentanoate transport  diffusion  mitochondrial, no gene assigned. MetaNetX MNXR94926.
- Glyceraldehyde 3-phosphate [cytosol] + Phosphate [mitochondria] <-> Glyceraldehyde 3-phosphate [mitochondria] + Phosphate [cytosol]. Triose Phosphate: Pi antiporter, mitochondria, encoded by TPT2 [PHATRDRAFT_50742].
- D-Glycerate 2-phosphate [cytosol] + Phosphate [mitochondria] <-> D-Glycerate 2-phosphate [mitochondria] + Phosphate [cytosol]. Phosphoglycerate: Pi antiporter, mitochondria, encoded by TPT2 [PHATRDRAFT_50742].
- H+ [cytosol] + Pyruvate [cytosol] <-> H+ [mitochondria] + Pyruvate [mitochondria]. Pyruvate mitochondrial transport via proton symport, encoded by Phatr3_EG02269. MetaNetX MNXR103385.
- 6-Phospho-D-gluconate [cytosol] + Phosphate [mitochondria] <-> 6-Phospho-D-gluconate [mitochondria] + Phosphate [cytosol]. 6-Phosphogluconate: Pi antiporter, no gene assigned.
- Ethanolamine [mitochondria] <-> Ethanolamine [cytosol]. Ethanolamine transport to cytoplasm from mito, no gene assigned.
- 2-Oxobutanoate [cytosol] <-> 2-Oxobutanoate [mitochondria]. 2obut transporter  mitochondrial, no gene assigned. MetaNetX MNXR94814.
- Biotin [mitochondria] -> Biotin [cytosol]. Biotin transport from the mitochondria to the cytosol, no gene assigned.
- Choline [cytosol] <-> Choline [mitochondria]. Choline transport via diffusion (cytosol to mitochondria), no gene assigned. Rhea 32753, 32754; MetaNetX MNXR96693.
- Choline phosphate [mitochondria] <-> Choline phosphate [cytosol]. Phosphocholine transport to mito from cytoplasm, no gene assigned.
- N6,N6,N6-Trimethyl-L-lysine [cytosol] <-> N6,N6,N6-Trimethyl-L-lysine [mitochondria]. Trimethyl lysine transport (Cytosol to mitochondria), no gene assigned.
- 2 Oxoadipate [mitochondria] <-> 2 Oxoadipate [cytosol]. 2 oxoadipate transport out of mitochondria via diffusion, no gene assigned. MetaNetX MNXR94820.
- L-Galactono-1,4-lactone [cytosol] <-> L-Galactono-1,4-lactone [mitochondria]. L-galactono-1,4-lactone transport between mito and cytosol, no gene assigned.
- L-Ascorbate [cytosol] <-> L-Ascorbate [mitochondria]. Ascorbate transport between mito and cytosol, no gene assigned.
- 5-Methylthioadenosine [cytosol] <-> 5-Methylthioadenosine [mitochondria]. 5-Methylthioadenosine transport via diffusion, mitochondria, no gene assigned. MetaNetX MNXR95087.
- 5-Methylthio-D-ribose [cytosol] <-> 5-Methylthio-D-ribose [mitochondria]. 5-methylthio-d-ribose transport between mito and cytosol, no gene assigned.
- N,N-Dimethylglycine [cytosol] <-> N,N-Dimethylglycine [mitochondria]. Dimethylglycine transport via diffusion (cytosol to mitochondria), no gene assigned. MetaNetX MNXR97519.
- Sodium [cytosol] + Urea [cytosol] <-> Sodium [mitochondria] + Urea [mitochondria]. Urea active transporter, mitochondrial, encoded by PHATRDRAFT_39772. MetaNetX MNXR105157.
- L-Homocysteine [cytosol] <-> L-Homocysteine [mitochondria]. Homocysteine transport, mitochondria, no gene assigned. MetaNetX MNXR100580.
- CO2 [cytosol] <-> CO2 [mitochondria]. CO2 transport  diffusion   mitochondrial, no gene assigned. MetaNetX MNXR96810.
- Bicarbonate [cytosol] + Sodium [cytosol] -> Bicarbonate [mitochondria] + Sodium [mitochondria]. Na/HCO3 transport, mitochondria, encoded by SLC4A_2 [PHATRDRAFT_43194].
- Hydroxymethylglutaryl CoA [cytosol] <-> Hydroxymethylglutaryl CoA [mitochondria]. Hydroxymethylglutaryl CoA reversible mitochondrial transport, no gene assigned. MetaNetX MNXR100661.
- Geranyl diphosphate [cytosol] <-> Geranyl diphosphate [mitochondria]. Geranyl diphosphate transport to mitochondria from cytosol, no gene assigned.
- Isopentenyl diphosphate [cytosol] <-> Isopentenyl diphosphate [mitochondria]. Isopentenyl diphosphate transport  mitochondrial, no gene assigned. MetaNetX MNXR100876.
- L-Glutamate [cytosol] + Sodium [cytosol] <-> L-Glutamate [mitochondria] + Sodium [mitochondria]. Glutamate:Na+ symporter, mitochondrial, encoded by PHATRDRAFT_50149 or Phatr3_EG02011. Rhea 29034, 29033; MetaNetX MNXR100285.
- L-Glutamine [cytosol] + H+ [cytosol] <-> L-Glutamine [mitochondria] + H+ [mitochondria]. Vacuolar amino acid transporter (gln-L), mitochondrial, encoded by PHATRDRAFT_49568 or PHATRDRAFT_9355. MetaNetX MNXR100260.
- L-Alanine [cytosol] + Sodium [cytosol] <-> L-Alanine [mitochondria] + Sodium [mitochondria]. Neutral amino acid transporter (ala-L), mitochondrial, encoded by PHATRDRAFT_49073 or PHATRDRAFT_47653. Rhea 29286, 29283; MetaNetX MNXR95692.
- L-Aspartate [cytosol] + Sodium [cytosol] <-> L-Aspartate [mitochondria] + Sodium [mitochondria]. Aspartate:Na+ symporter, mitochondrial, encoded by PHATRDRAFT_50149 or Phatr3_EG02011. MetaNetX MNXR96086.
- L-Asparagine [mitochondria] + Sodium [mitochondria] <-> L-Asparagine [cytosol] + Sodium [cytosol]. Asparagine:Na+ symporter, mitochondrial, encoded by PHATRDRAFT_49073.
- Glycine [cytosol] + Sodium [cytosol] <-> Glycine [mitochondria] + Sodium [mitochondria]. Neutral amino acid transporter (gly), mitochondrial, encoded by PHATRDRAFT_49073 or PHATRDRAFT_47653. MetaNetX MNXR100351.
- 3-Carboxy-4-methyl-2-oxopentanoate [cytosol] <-> 3-Carboxy-4-methyl-2-oxopentanoate [mitochondria]. 3 Carboxy 4 methyl 2 oxopentanoate transport  diffusion  mitochondrial, no gene assigned. MetaNetX MNXR94859.
- Sodium [cytosol] + L-Threonine [cytosol] <-> Sodium [mitochondria] + L-Threonine [mitochondria]. Neutral amino acid transporter (thr-L), mitochondrial, encoded by PHATRDRAFT_49073 or PHATRDRAFT_47653. MetaNetX MNXR104842.
- Sodium [cytosol] + L-Serine [cytosol] <-> Sodium [mitochondria] + L-Serine [mitochondria]. Neutral amino acid transporter (ser-L), mitochondrial, encoded by PHATRDRAFT_49073 or PHATRDRAFT_47653. Rhea 29576, 29577; MetaNetX MNXR104346.
- H+ [mitochondria] + L-Phenylalanine [mitochondria] <-> H+ [cytosol] + L-Phenylalanine [cytosol]. Phenylalanine mitochondrial transport via proton symport, encoded by PHATRDRAFT_49568 or PHATRDRAFT_9355. Rhea 28926, 28923; MetaNetX MNXR102635.
- L-Cysteine [mitochondria] + H+ [mitochondria] <-> L-Cysteine [cytosol] + H+ [cytosol]. Amino acid transporter (Cys-L), mitochondrial, encoded by PHATRDRAFT_49568 or PHATRDRAFT_9355.
- H+ [mitochondria] + L-Methionine [mitochondria] <-> H+ [cytosol] + L-Methionine [cytosol]. Methionine mitochondrial transport via proton symport, encoded by PHATRDRAFT_49568 or PHATRDRAFT_9355. MetaNetX MNXR101490.
- H+ [cytosol] + L-Tyrosine [cytosol] <-> H+ [mitochondria] + L-Tyrosine [mitochondria]. Tyrosine mitochondrial transport via proton symport, encoded by PHATRDRAFT_49568 or PHATRDRAFT_9355 or PHATRDRAFT_36976. Rhea 28876, 28875; MetaNetX MNXR105003.
- Sodium [mitochondria] + L-Valine [mitochondria] <-> Sodium [cytosol] + L-Valine [cytosol]. Amino acid transporter (Val-L), mitochondrial, encoded by PHATRDRAFT_15324.
- L-Leucine [mitochondria] + Sodium [mitochondria] <-> L-Leucine [cytosol] + Sodium [cytosol]. Amino acid transporter (Leu-L), mitochondrial, encoded by PHATRDRAFT_49568 or PHATRDRAFT_9355.
- L-Isoleucine [mitochondria] + Sodium [mitochondria] <-> L-Isoleucine [cytosol] + Sodium [cytosol]. Amino acid transporter (Ile-L), mitochondrial, encoded by PHATRDRAFT_49568 or PHATRDRAFT_9355.
- H+ [cytosol] + L-Lysine [cytosol] <-> H+ [mitochondria] + L-Lysine [mitochondria]. Lysine mitochondrial transport via proton symport, encoded by PHATRDRAFT_15324. Rhea 28913, 28914; MetaNetX MNXR101266.
- Glycolate [cytosol] -> Glycolate [mitochondria]. Glycolate transport, mitochondria, no gene assigned. Rhea 29448, 29450; MetaNetX MNXR100333.
- 5-Formyltetrahydrofolate [cytosol] + H+ [cytosol] <-> 5-Formyltetrahydrofolate [mitochondria] + H+ [mitochondria]. 5-Formyltetrahydrofolate uptake carrier, mitochondria, no gene assigned. MetaNetX MNXR95073.
- Beta-Alanine [cytosol] <-> Beta-Alanine [mitochondria]. Beta-alanine transport, mitochondria, no gene assigned. MetaNetX MNXR95682.
- O2 [cytosol] <-> O2 [mitochondria]. O2 transport  diffusion, no gene assigned. MetaNetX MNXR102090.
- H2O [cytosol] <-> H2O [mitochondria]. H2O transport  mitochondrial, no gene assigned. Rhea 29668, 29669; MetaNetX MNXR98641.
- AMP [cytosol] <-> AMP [mitochondria]. AMP transport, mitochondria, no gene assigned.
- 5,6,7,8-Tetrahydrofolate [cytosol] -> 5,6,7,8-Tetrahydrofolate [mitochondria]. 5,6,7,8-Tetrahydrofolate transport, diffusion, mitochondrial, encoded by PHATRDRAFT_21970. MetaNetX MNXR104812.
- 5,10-Methylenetetrahydrofolate [cytosol] -> 5,10-Methylenetetrahydrofolate [mitochondria]. 5,10-Methylenetetrahydrofolate transport from the cytosol to the mitochondria, encoded by PHATRDRAFT_21970. MetaNetX MNXR101630.
- L-Citrulline [mitochondria] <-> L-Citrulline [cytosol]. Citrulline transport via diffusion, mitochondria, no gene assigned. MetaNetX MNXR96735.
- Carbamoyl phosphate [cytosol] <-> Carbamoyl phosphate [mitochondria]. Carbamoyl phosphate transport via diffusion, mitochondria, no gene assigned.
- 3-(4-Hydroxyphenyl)pyruvate [cytosol] + H+ [cytosol] -> 3-(4-Hydroxyphenyl)pyruvate [mitochondria] + H+ [mitochondria]. 3  4 hydroxyphenyl pyruvate mitochondrial transport via proton symport, no gene assigned. MetaNetX MNXR94845.
- 4-Methyl-2-oxopentanoate [cytosol] <-> 4-Methyl-2-oxopentanoate [mitochondria]. 4-Methyl-2-oxopentanoate transport via diffusion, mitochondria, no gene assigned. MetaNetX MNXR95035.
- CMP [cytosol] <-> CMP [mitochondria]. CMP transport, mitochondria, no gene assigned. MetaNetX MNXR96806.
- S-Adenosyl-L-homocysteine [mitochondria] -> S-Adenosyl-L-homocysteine [cytosol]. S adenosyl L homocysteine reversible transport  mitochondrial, no gene assigned. MetaNetX MNXR95626.
- Putrescine [mitochondria] <-> Putrescine [cytosol]. Active transport, no gene assigned. MetaNetX MNXR103339.
- Acetoacetate [cytosol] -> Acetoacetate [mitochondria]. Acetoacetate transport via diffusion, mitochondria, no gene assigned. Rhea 29753, 29752; MetaNetX MNXR95208.
- Heme O [cytosol] -> Heme O [mitochondria]. Heme O transport from cytosol to the mitochondria, no gene assigned.
- Hydrogen sulfide [cytosol] -> Hydrogen sulfide [mitochondria]. Hydrogen sulfide diffusion between the cytosol and mitochondria, no gene assigned.
- Adenine [mitochondria] -> Adenine [cytosol]. Adenine reversible transport  mitochondria, no gene assigned. MetaNetX MNXR95445.
- Agmatine [cytosol] -> Agmatine [mitochondria]. Agmatine transport from cytosol to the mitochondria, no gene assigned.
- CTP [cytosol] -> CTP [mitochondria]. CTP transport from cytosol to the mitochondria, no gene assigned.
- 4a-Hydroxytetrahydrobiopterin [cytosol] -> 4a-Hydroxytetrahydrobiopterin [mitochondria]. 4a-hydroxytetrahydrobiopterin transport from cytosol to the mitochondria, no gene assigned.
- Myo-Inositol [mitochondria] -> Myo-Inositol [cytosol]. Myo-Inositol transport from mitochondria to the cytosol, no gene assigned.
- Fumarate [mitochondria] + Succinate [cytosol] -> Fumarate [cytosol] + Succinate [mitochondria]. Succinate fumarate transport  mitochondrial, encoded by PHATRDRAFT_23709. Rhea 29326, 29324; MetaNetX MNXR104633.
- Ornithine [cytosol] -> Ornithine [mitochondria]. Ornithine transport out of cytosol into the mitochondria, encoded by PHATRDRAFT_5175.
- Heptanal [mitochondria] -> Heptanal [cytosol]. Heptanal transport out of mitochondria into the cytosol, no gene assigned.
- L-Carnitine [mitochondria] + Heptanoyl-l-carnitine [cytosol] -> L-Carnitine [cytosol] + Heptanoyl-l-carnitine [mitochondria]. Heptanoyl-l-carnitine:carnitine antiport (Cytosol to mitochondria), no gene assigned.
- L-Carnitine [mitochondria] + (2E)-hexadecenoyl-l-carnitine [cytosol] -> L-Carnitine [cytosol] + (2E)-hexadecenoyl-l-carnitine [mitochondria]. (E)-hexadeca-2-enoyl-l-carnitine:carnitine antiport (Cytosol to mitochondria), no gene assigned.
- L-Aspartate 4-semialdehyde [cytosol] -> L-Aspartate 4-semialdehyde [mitochondria]. Aspartate semialdehyde transport, mitochondria, no gene assigned.
- Tetrahydrobiopterin [cytosol] <-> Tetrahydrobiopterin [mitochondria]. THBP transport, mitochondria, no gene assigned.
- FAD [cytosol] -> FAD [mitochondria]. FAD transport by free diffusion, mitochondria, no gene assigned. MetaNetX MNXR99217.
- H+ [cytosol] + 5,10-Methenyltetrahydrofolate [cytosol] <-> H+ [mitochondria] + 5,10-Methenyltetrahydrofolate [mitochondria]. 5,10-Methenyltetrahydrofolate uptake carrier, mitochondria, no gene assigned. MetaNetX MNXR101475.
- Hydrogen cyanide [cytosol] -> Hydrogen cyanide [mitochondria]. Cyanide transport via diffusion (mitochondrial), no gene assigned. MetaNetX MNXR96957.
- 1D-myo-Inositol 3-phosphate [cytosol] -> 1D-myo-Inositol 3-phosphate [mitochondria]. 1D-myo-Inositol 3-phosphate transport from the cytosol to the mitochondria, no gene assigned.
- Acetaldehyde [mitochondria] <-> Acetaldehyde [cytosol]. Acetaldehyde mitochondrial diffusion, no gene assigned. MetaNetX MNXR95212.
- Cyanate [mitochondria] <-> Cyanate [cytosol]. Cyanate transport, mitochondria, no gene assigned.
- Thiocyanate [mitochondria] <-> Thiocyanate [cytosol]. Thiocyanate transport via diffusion (mitochondrial), no gene assigned. MetaNetX MNXR104749.
- H+ [cytosol] + Ammonium [cytosol] <-> H+ [mitochondria] + Ammonium [mitochondria]. Ammonia transport, mitochondria, no gene assigned. MetaNetX MNXR101953.
- D-Lactate [mitochondria] <-> D-Lactate [cytosol]. D-Lactate transport, mitochondria, no gene assigned.
- ATP [mitochondria] -> ATP [cytosol]. ADP/ATP antiport, mitochondria, step 2, encoded by PHATRDRAFT_15797.
- H+ [cytosol] + Phosphate [cytosol] <-> H+ [mitochondria] + Phosphate [mitochondria]. Phosphate transporter  mitochondrial, encoded by PHATRDRAFT_39515 or PHATRDRAFT_19030 or PHATRDRAFT_22279 [Phatr3_EG02281] or PHATRDRAFT_22315. Rhea 29939, 29941; MetaNetX MNXR102872.
- 2 H+ [cytosol] + Sulfate [cytosol] <-> 2 H+ [mitochondria] + Sulfate [mitochondria]. Sulfate transport, mitochondria, no gene assigned.
- Sulfite [cytosol] <-> Sulfite [mitochondria]. SO3 transport, mitochondria, no gene assigned.
- ADP [cytosol] -> ADP [mitochondria]. ADP/ATP antiport, mitochondria step 1, encoded by PHATRDRAFT_15797.
- NAD+ [cytosol] -> NAD+ [mitochondria]. Nad transport, mitochondrial, no gene assigned. MetaNetX MNXR101900.
- CoA [cytosol] -> CoA [mitochondria]. CoA transporter  mitochondrial   irreversible, encoded by PHATRDRAFT_16286. MetaNetX MNXR96815.
- Dephospho-CoA [mitochondria] -> Dephospho-CoA [cytosol]. COA/Dephospho-CoA antiport: mitochondria and cytosol, encoded by PHATRDRAFT_16286.
- ADP [mitochondria] + FAD [cytosol] -> ADP [cytosol] + FAD [mitochondria]. FAD transport to mitochondria from the cytosol, encoded by PHATRDRAFT_17914.
- Thiamine diphosphate [cytosol] -> Thiamine diphosphate [mitochondria]. Thiamine diphosphate transport  mitochondria, no gene assigned. MetaNetX MNXR104824.

Genes: PHATRDRAFT_23908, TPT2, Phatr3_EG02269, PHATRDRAFT_39772, SLC4A_2, PHATRDRAFT_50149, Phatr3_EG02011, PHATRDRAFT_49568, PHATRDRAFT_9355, PHATRDRAFT_49073, PHATRDRAFT_47653, PHATRDRAFT_36976, PHATRDRAFT_15324, PHATRDRAFT_21970, PHATRDRAFT_23709, PHATRDRAFT_5175, PHATRDRAFT_15797, PHATRDRAFT_39515, PHATRDRAFT_19030, PHATRDRAFT_22279, PHATRDRAFT_22315, PHATRDRAFT_16286, PHATRDRAFT_17914